GNA13: pathway-derived functional interactions
Reactome functional interaction network. Organism: Homo sapiens.

- GNA13 acts on [activation, catalysis] RHOA, RHOB, RHOC.
- GNA13 acts on [activation, same complex, shared input] ARHGEF1.
- GNA13 acts on [activation] CACNA1A, CDH1, CTNNA1, CTNNB1, CTNND1, CYTH2, DKFZP686N1969, FLJ00017, GBF1, PSCD3, TRIO, VAV1.
- GNA13 acts on [catalysis] RAC1.
- GNA13 is acted on by [activation, catalysis, same complex, shared input] F2RL2, F2RL3.
- GNA13 is acted on by [activation] CXCL12, CXCR4, ESR1, F2R, LPAR1.
- GNA13 is acted on by [expression control] PAX5.
- GNA13 is functionally linked, without direction, to [same complex, shared input] ADRA1A, ADRA1B, ADRA1D, ARHGEF12, GNB1, GNG2, PLXNB1, S1PR2, S1PR3, S1PR4.
- GNA13 is functionally linked, without direction, to [same complex] GNA12, GNAQ, GNGT1, WUGSC:H_GS165O14.2.
- GNA13 is functionally linked, without direction, to [same reaction] HRAS, KRAS, NRAS.
- GNA13 is inhibited by (-) [inhibition, same complex, shared input] TBXA2R.